iCBG21FR (BioModels MODEL2102050001): G cgb03420
Organism: Corynebacterium glutamicum ATCC 13032
3 reactions and 7 genes.

1. Manganese transport via ABC system (MNabc), EC 3.6.3.35
   ATP [cytosol] + Mn2+ [extracellular space] + H2O [cytosol] => Phosphate [cytosol] + Mn2+ [cytosol] + H+ [cytosol] + ADP [cytosol]
   Genes: lcl_NC_006958_1_prot_WP_011015261_1_2508 or (lcl_NC_006958_1_prot_WP_011013330_1_29 and lcl_NC_006958_1_prot_WP_011014319_1_1337 and lcl_NC_006958_1_prot_WP_011015260_1_2507)

2. NAD diphosphatase (NADDP), EC 3.6.1.9, 3.6.1.22
   NAD+ + H2O => AMP + 2 H+ + NMN  (cytosol)
   Genes: lcl_NC_006958_1_prot_WP_011013881_1_754 or lcl_NC_006958_1_prot_WP_011014227_1_1208

3. Zinc transport via ABC system (ZNabc), EC 3.6.3.5
   ATP [cytosol] + H2O [cytosol] + Zinc [extracellular space] => H+ [cytosol] + Zinc [cytosol] + ADP [cytosol] + Phosphate [cytosol]
   Genes: lcl_NC_006958_1_prot_WP_011014351_1_1380 or lcl_NC_006958_1_prot_WP_011015261_1_2508 or (lcl_NC_006958_1_prot_WP_011013330_1_29 and lcl_NC_006958_1_prot_WP_011014319_1_1337 and lcl_NC_006958_1_prot_WP_011015260_1_2507)